Automatic matches of the figure's words to Mus musculus gene names (unchecked): Sirt3, Bax, Bc1

Caption: Scheme summarizing the results. Microglia activation by prolonged exposure of Aβ induced the accumulation of ROS and decreased SIRT3, MnSOD expression in NSCs, accompanied by cell cycle arrest, increased cell apoptosis and mPTP opening, and enhanced mitochondrial membrane potential (ΔΨm) depolarization. Furthermore, SIRT3 knockdown in NSCs accelerated the cell injury, whereas SIRT3 overexpression protected NSCs against activated microglia-induced cellular dysfunction through mitochondrial apoptosis pathway, including decreased mPTP opening and cyclophilin D (CypD) expression, inhibition of mitochondrial Cyt C release to cytoplasm, declined Bax/Bcl-2 ratio and caspase-3/9 enzymatic activity.
Paper: SIRT3 in Neural Stem Cells Attenuates Microglia Activation-Induced Oxidative Stress Injury Through Mitochondrial Pathway. De-Qi Jiang, et al. Front Cell Neurosci. 2017;11:7. PMC5281640, F6
Pathway figure: Scheme summarizing the results
